Organism: Homo sapiens
Source: UniProt family, subfamily

Members (15):
- MTM1, MTMR1, MTMR10, MTMR11, MTMR12, MTMR14, MTMR2, MTMR3, MTMR4, MTMR6, MTMR7, MTMR8, MTMR9, SBF1, SBF2

Category: Non-receptor class myotubularin